# 2-[(3S,4R,5R)-3,4,5,6-Tetrahydroxy-2-oxohexylidene]amine + H2O <=> D-Glucosone + Amine
KEGG reaction R13025

[Equation]
2-[(3S,4R,5R)-3,4,5,6-Tetrahydroxy-2-oxohexylidene]amine + H2O <=> D-Glucosone + Amine

[Compounds]
* H2O (C00001, H2O)
* Amine (C00706, NH2R)
* 2-[(3S,4R,5R)-3,4,5,6-Tetrahydroxy-2-oxohexylidene]amine (C22524, C7H12NO5R)
* D-Glucosone (C22525, C6H10O6)

[Enzymes]
* fructosyl amine oxidase (glucosone-forming) (EC 1.5.3.25)

[Comment]
* the second step of two-step reaction (see R13026, R13024+R13025)

[Cross-references]
* RHEA: 77798
